Neoplasm of uncertain or unknown behavior of breast
Organism: Homo sapiens
Source: DisGeNet, disease

Members (43):
AKT1, AKT2, ARID1A, ARID1B, ATM, BAP1, BARD1, BRAF, BRCA1, BRCA2, BRIP1, BTK, CASP8, CDKN1B, CHEK2, EP300, ERBB2, ERBB4, ESR1, FGF3, FGF4, FGFR1, FOXA1, GATA3, HERC2, HRAS, INPP4B, KRAS, MAP2K4, MAP3K13, NCOR1, NOTCH1, NOTCH2, PALB2, PBRM1, PDPK1, PIK3CA, PIK3CB, PTEN, RB1, SMARCD1, TBX3, TP53